Target: MKRN4P
Organism: Homo sapiens
Identifier: Q13434
Protein name: Putative E3 ubiquitin-protein ligase makorin-4

Regulation collected from pathway and interaction resources:
BIRC6+RPS27A complex activates MKRN4P [SIGNOR; PMID 34199813]
BIRC6+UBA52 complex activates MKRN4P [SIGNOR; PMID 34199813]
BIRC6+UBB complex activates MKRN4P [SIGNOR; PMID 34199813]
BIRC6+UBC complex activates MKRN4P [SIGNOR; PMID 34199813]
RPS27A+UBE2A complex activates MKRN4P [SIGNOR; PMID 34199813]
RPS27A+UBE2B complex activates MKRN4P [SIGNOR; PMID 34199813]
RPS27A+UBE2C complex activates MKRN4P [SIGNOR; PMID 34199813]
RPS27A+UBE2D1 complex activates MKRN4P [SIGNOR; PMID 34199813]
RPS27A+UBE2D2 complex activates MKRN4P [SIGNOR; PMID 34199813]
RPS27A+UBE2D3 complex activates MKRN4P [SIGNOR; PMID 34199813]
RPS27A+UBE2D4 complex activates MKRN4P [SIGNOR; PMID 34199813]
RPS27A+UBE2E1 complex activates MKRN4P [SIGNOR; PMID 34199813]
RPS27A+UBE2E2 complex activates MKRN4P [SIGNOR; PMID 34199813]
RPS27A+UBE2E3 complex activates MKRN4P [SIGNOR; PMID 34199813]
RPS27A+UBE2G1 complex activates MKRN4P [SIGNOR; PMID 34199813]
RPS27A+UBE2G2 complex activates MKRN4P [SIGNOR; PMID 34199813]
RPS27A+UBE2H complex activates MKRN4P [SIGNOR; PMID 34199813]
RPS27A+UBE2I complex activates MKRN4P [SIGNOR; PMID 34199813]
RPS27A+UBE2J1 complex activates MKRN4P [SIGNOR; PMID 34199813]
RPS27A+UBE2J2 complex activates MKRN4P [SIGNOR; PMID 34199813]
RPS27A+UBE2K complex activates MKRN4P [SIGNOR; PMID 34199813]
RPS27A+UBE2L3 complex activates MKRN4P [SIGNOR; PMID 34199813]
RPS27A+UBE2L5 complex activates MKRN4P [SIGNOR; PMID 34199813]
RPS27A+UBE2L6 complex activates MKRN4P [SIGNOR; PMID 34199813]
RPS27A+UBE2M complex activates MKRN4P [SIGNOR; PMID 34199813]
RPS27A+UBE2N complex activates MKRN4P [SIGNOR; PMID 34199813]
RPS27A+UBE2NL complex activates MKRN4P [SIGNOR; PMID 34199813]
RPS27A+UBE2Q1 complex activates MKRN4P [SIGNOR; PMID 34199813]
RPS27A+UBE2Q2 complex activates MKRN4P [SIGNOR; PMID 34199813]
RPS27A+UBE2R2 complex activates MKRN4P [SIGNOR; PMID 34199813]
RPS27A+UBE2S complex activates MKRN4P [SIGNOR; PMID 34199813]
RPS27A+UBE2T complex activates MKRN4P [SIGNOR; PMID 34199813]
RPS27A+UBE2U complex activates MKRN4P [SIGNOR; PMID 34199813]
RPS27A+UBE2V1 complex activates MKRN4P [SIGNOR; PMID 34199813]
RPS27A+UBE2V2 complex activates MKRN4P [SIGNOR; PMID 34199813]
RPS27A+UBE2W complex activates MKRN4P [SIGNOR; PMID 34199813]
RPS27A+UBE2Z complex activates MKRN4P [SIGNOR; PMID 34199813]
UBA52+UBE2A complex activates MKRN4P [SIGNOR; PMID 34199813]
UBA52+UBE2B complex activates MKRN4P [SIGNOR; PMID 34199813]
UBA52+UBE2C complex activates MKRN4P [SIGNOR; PMID 34199813]
UBA52+UBE2D1 complex activates MKRN4P [SIGNOR; PMID 34199813]
UBA52+UBE2D2 complex activates MKRN4P [SIGNOR; PMID 34199813]
UBA52+UBE2D3 complex activates MKRN4P [SIGNOR; PMID 34199813]
UBA52+UBE2D4 complex activates MKRN4P [SIGNOR; PMID 34199813]
UBA52+UBE2E1 complex activates MKRN4P [SIGNOR; PMID 34199813]
UBA52+UBE2E2 complex activates MKRN4P [SIGNOR; PMID 34199813]
UBA52+UBE2E3 complex activates MKRN4P [SIGNOR; PMID 34199813]
UBA52+UBE2G1 complex activates MKRN4P [SIGNOR; PMID 34199813]
UBA52+UBE2G2 complex activates MKRN4P [SIGNOR; PMID 34199813]
UBA52+UBE2H complex activates MKRN4P [SIGNOR; PMID 34199813]
UBA52+UBE2I complex activates MKRN4P [SIGNOR; PMID 34199813]
UBA52+UBE2J1 complex activates MKRN4P [SIGNOR; PMID 34199813]
UBA52+UBE2J2 complex activates MKRN4P [SIGNOR; PMID 34199813]
UBA52+UBE2K complex activates MKRN4P [SIGNOR; PMID 34199813]
UBA52+UBE2L3 complex activates MKRN4P [SIGNOR; PMID 34199813]
UBA52+UBE2L5 complex activates MKRN4P [SIGNOR; PMID 34199813]
UBA52+UBE2L6 complex activates MKRN4P [SIGNOR; PMID 34199813]
UBA52+UBE2M complex activates MKRN4P [SIGNOR; PMID 34199813]
UBA52+UBE2N complex activates MKRN4P [SIGNOR; PMID 34199813]
UBA52+UBE2NL complex activates MKRN4P [SIGNOR; PMID 34199813]
UBA52+UBE2Q1 complex activates MKRN4P [SIGNOR; PMID 34199813]
UBA52+UBE2Q2 complex activates MKRN4P [SIGNOR; PMID 34199813]
UBA52+UBE2R2 complex activates MKRN4P [SIGNOR; PMID 34199813]
UBA52+UBE2S complex activates MKRN4P [SIGNOR; PMID 34199813]
UBA52+UBE2T complex activates MKRN4P [SIGNOR; PMID 34199813]
UBA52+UBE2U complex activates MKRN4P [SIGNOR; PMID 34199813]
UBA52+UBE2V1 complex activates MKRN4P [SIGNOR; PMID 34199813]
UBA52+UBE2V2 complex activates MKRN4P [SIGNOR; PMID 34199813]
UBA52+UBE2W complex activates MKRN4P [SIGNOR; PMID 34199813]
UBA52+UBE2Z complex activates MKRN4P [SIGNOR; PMID 34199813]
UBB+UBE2A complex activates MKRN4P [SIGNOR; PMID 34199813]
UBB+UBE2B complex activates MKRN4P [SIGNOR; PMID 34199813]
UBB+UBE2C complex activates MKRN4P [SIGNOR; PMID 34199813]
UBB+UBE2D1 complex activates MKRN4P [SIGNOR; PMID 34199813]
UBB+UBE2D2 complex activates MKRN4P [SIGNOR; PMID 34199813]
UBB+UBE2D3 complex activates MKRN4P [SIGNOR; PMID 34199813]
UBB+UBE2D4 complex activates MKRN4P [SIGNOR; PMID 34199813]
UBB+UBE2E1 complex activates MKRN4P [SIGNOR; PMID 34199813]
UBB+UBE2E2 complex activates MKRN4P [SIGNOR; PMID 34199813]
UBB+UBE2E3 complex activates MKRN4P [SIGNOR; PMID 34199813]
UBB+UBE2G1 complex activates MKRN4P [SIGNOR; PMID 34199813]
UBB+UBE2G2 complex activates MKRN4P [SIGNOR; PMID 34199813]
UBB+UBE2H complex activates MKRN4P [SIGNOR; PMID 34199813]
UBB+UBE2I complex activates MKRN4P [SIGNOR; PMID 34199813]
UBB+UBE2J1 complex activates MKRN4P [SIGNOR; PMID 34199813]
UBB+UBE2J2 complex activates MKRN4P [SIGNOR; PMID 34199813]
UBB+UBE2K complex activates MKRN4P [SIGNOR; PMID 34199813]
UBB+UBE2L3 complex activates MKRN4P [SIGNOR; PMID 34199813]
UBB+UBE2L5 complex activates MKRN4P [SIGNOR; PMID 34199813]
UBB+UBE2L6 complex activates MKRN4P [SIGNOR; PMID 34199813]
UBB+UBE2M complex activates MKRN4P [SIGNOR; PMID 34199813]
UBB+UBE2N complex activates MKRN4P [SIGNOR; PMID 34199813]
UBB+UBE2NL complex activates MKRN4P [SIGNOR; PMID 34199813]
UBB+UBE2Q1 complex activates MKRN4P [SIGNOR; PMID 34199813]
UBB+UBE2Q2 complex activates MKRN4P [SIGNOR; PMID 34199813]
UBB+UBE2R2 complex activates MKRN4P [SIGNOR; PMID 34199813]
UBB+UBE2S complex activates MKRN4P [SIGNOR; PMID 34199813]
UBB+UBE2T complex activates MKRN4P [SIGNOR; PMID 34199813]
UBB+UBE2U complex activates MKRN4P [SIGNOR; PMID 34199813]
UBB+UBE2V1 complex activates MKRN4P [SIGNOR; PMID 34199813]
UBB+UBE2V2 complex activates MKRN4P [SIGNOR; PMID 34199813]
UBB+UBE2W complex activates MKRN4P [SIGNOR; PMID 34199813]
UBB+UBE2Z complex activates MKRN4P [SIGNOR; PMID 34199813]
UBC+UBE2A complex activates MKRN4P [SIGNOR; PMID 34199813]
UBC+UBE2B complex activates MKRN4P [SIGNOR; PMID 34199813]
UBC+UBE2C complex activates MKRN4P [SIGNOR; PMID 34199813]
UBC+UBE2D1 complex activates MKRN4P [SIGNOR; PMID 34199813]
UBC+UBE2D2 complex activates MKRN4P [SIGNOR; PMID 34199813]
UBC+UBE2D3 complex activates MKRN4P [SIGNOR; PMID 34199813]
UBC+UBE2D4 complex activates MKRN4P [SIGNOR; PMID 34199813]
UBC+UBE2E1 complex activates MKRN4P [SIGNOR; PMID 34199813]
UBC+UBE2E2 complex activates MKRN4P [SIGNOR; PMID 34199813]
UBC+UBE2E3 complex activates MKRN4P [SIGNOR; PMID 34199813]
UBC+UBE2G1 complex activates MKRN4P [SIGNOR; PMID 34199813]
UBC+UBE2G2 complex activates MKRN4P [SIGNOR; PMID 34199813]
UBC+UBE2H complex activates MKRN4P [SIGNOR; PMID 34199813]
UBC+UBE2I complex activates MKRN4P [SIGNOR; PMID 34199813]
UBC+UBE2J1 complex activates MKRN4P [SIGNOR; PMID 34199813]
UBC+UBE2J2 complex activates MKRN4P [SIGNOR; PMID 34199813]
UBC+UBE2K complex activates MKRN4P [SIGNOR; PMID 34199813]
UBC+UBE2L3 complex activates MKRN4P [SIGNOR; PMID 34199813]
UBC+UBE2L5 complex activates MKRN4P [SIGNOR; PMID 34199813]
UBC+UBE2L6 complex activates MKRN4P [SIGNOR; PMID 34199813]
UBC+UBE2M complex activates MKRN4P [SIGNOR; PMID 34199813]
UBC+UBE2N complex activates MKRN4P [SIGNOR; PMID 34199813]
UBC+UBE2NL complex activates MKRN4P [SIGNOR; PMID 34199813]
UBC+UBE2Q1 complex activates MKRN4P [SIGNOR; PMID 34199813]
UBC+UBE2Q2 complex activates MKRN4P [SIGNOR; PMID 34199813]
UBC+UBE2R2 complex activates MKRN4P [SIGNOR; PMID 34199813]
UBC+UBE2S complex activates MKRN4P [SIGNOR; PMID 34199813]
UBC+UBE2T complex activates MKRN4P [SIGNOR; PMID 34199813]
UBC+UBE2U complex activates MKRN4P [SIGNOR; PMID 34199813]
UBC+UBE2V1 complex activates MKRN4P [SIGNOR; PMID 34199813]
UBC+UBE2V2 complex activates MKRN4P [SIGNOR; PMID 34199813]
UBC+UBE2W complex activates MKRN4P [SIGNOR; PMID 34199813]
UBC+UBE2Z complex activates MKRN4P [SIGNOR; PMID 34199813]
MYC (Myc proto-oncogene protein) induces transcription of MKRN4P [HTRI, HTRIdb, DoRothEA confidence D; PMID 12695333]